Organism: Homo sapiens

Regulation collected from pathway and interaction resources:
1. Binding partners, no direction known: CBS [HPRD, SPIKE; PMID 16189514]; RBBP8 [HPRD, SPIKE; PMID 16189514]; RCN3 [HPRD, SPIKE; PMID 16189514]

Intercellular roles and location: intracellular, transmembrane

Target: HID1
Identifier: Q8IV36
Protein name: Protein HID1